# yqhS to efp operon

Organism: Bacillus subtilis 168
Source: SubtiWiki

Genes in order:
1. yqhS (BSU_24470): unknown
2. papA (BSU_24460): Xaa-Pro amino-peptidase
3. efp (BSU_24450): elongation factor P
